Drug: L-Lysine hydrochlroide and L-arginine hydrochloride
KEGG drug D12136
Also called: Lysakare (TN)

Properties
Component: Lysine hydrochloride, Arginine hydrochloride

Efficacy
Reabsorption inhibitor

Classification
Therapeutic category of drugs in Japan > 3  Agents affecting metabolism > 32  Nutrients, tonics > 325  Protein and amino acid preparations > 3259  Others

Comment
Therapeutic category: 3259
Product: D12136<JP>

Cross-references
PubChem: 497620549
